Inhibition, 5α-reductase leads to Decrease, circulating testosterone levels
Key event relationship 3452, AOP-Wiki
Upstream event: Inhibition, 5α-reductase
Downstream event: Decrease, circulating testosterone levels

Part of:
- Inhibition of 5α-reductase leading to Leydig cell tumors (in rat) (AOP 120)